RXRG: innate immunity interactions
Curated in InnateDB. Organism: Homo sapiens.

- VDR physically associates with RXRG (physical association). two hybrid, PMID 15604093